Candidate Homo sapiens genes, from OCR of the figure and alias matching: ACSL1, FH, ACSL4, ACSL3, SLC27A2, ACSL5, ACSL6

Caption: The arrows show the directionality of the reactions. (A) Grey: citrate synthase gene currently not identified in iAI549, but the pathway is suggested to be present by Tang et al. ; Orange: pathways for which homologous putative genes (∼30% amino acid sequence identity) were tentatively identified in Dehalococcoides, but are suggested to be absent by Tang et al. ; Red: pathways for which putative genes are confirmed to be present by both iAI549 and Tang et al. . In all cases, the TCA-cycle of Dehalococcoides is not closed which explains their inability to use acetate as an energy source. (B) Dehalococcoides' requirement of CO2 in addition to acetate for their in silico growth. The numbers are flux values in mmol.gDCW−1.h−1. During pyruvate synthesis, Dehalococcoides require 67% carbon (molar basis) from acetate and 33% (molar basis) from CO2. Thus, Dehalococcoides fix carbon via the pyruvate-ferredoxin oxidoreductase or pyruvate synthase (POR) pathway.
Paper: Characterizing the Metabolism of Dehalococcoides with a Constraint-Based Model. M. Ahsanul Islam, et al. PLoS Comput Biol. 2010 Aug;6(8):e1000887. PMC2930330, F3
Pathway figure: Characterizing the Metabolism of Dehalococcoides with a Constraint-Based Model
